Possible Homo sapiens genes, matched automatically to the figure's text: SRPX2, FAT1, LRP6, LRP5, APC, DNASE1L3, SOX9, PRDX6, ABCC6P1, FOXK1, CTNNB1, CUL4B, ROR1-AS1, CRIP1, SMARCC2, ZIC1, MAL2, HOTTIP

Caption: WNT pathway has key roles in c-MYC mediated EMT process during tumor progression. (Created with BioRender.com)
Paper: C-MYC as a key effector of WNT, PI3K/AKT, MAPK, and TGF-β signaling pathways in regulation of epithelial-mesenchymal transition during tumor metastasis. Meysam Moghbeli, et al. Cancer Cell Int. 2026;26(NA). PMC13285504, F2
Pathway figure: WNT pathway has key roles in c-MYC mediated EMT process during tumor progression
